Pathway figure: Iron Overload and Altered Iron Metabolism in Ovarian Cancer
Paper: Iron Overload and Altered Iron Metabolism in Ovarian Cancer. Stephanie Rockfield, et al. Biol Chem. ;398(9):995-1007. PMC5545069, F1

Caption: Iron is elevated in the peritoneal cavity of women with endometriosis, in endometriotic cysts, and in fallopian tube fimbriae. Iron engages in Fenton reactions resulting in ROS such as hydroxyl radicals. An excess of ROS can promote cell death such as ferroptosis. However, sublethal levels of ROS may lead to increased proliferative capacity (if balanced with an increase in anti-oxidant response) thereby promoting tumorigenesis. ROS can lead to increased c-Myc transcripts, directly reduce PTEN activity, and cause DNA mutations leading to inactivation of p53 and activation of K-Ras. Tumor cells are characterized by increased iron dependence. Therefore, therapeutic strategies targeting components of the iron pathway may prove useful in treating ovarian cancer patients.
